Text mining of the figure suggests these Homo sapiens genes: SSB, ATM, XRCC1, ATR, ATRIP
Text mining of the figure suggests these Mus musculus genes: Ssb, Atm, Xrcc1, Atr, Atrip

Caption: Brief Overview of DNA Damage Repair: Three common types of DNA damage are depicted in this image as well as an summary of the pathways/proteins that are activated in response to each type of damage. A. A double strand break DNA break (DSB) most often results in the activation, by phosphorylation (indicated in this figure by a circled p), of the PI3 kinase ATM. Multiple pathways are downstream of ATM including homology dependent DSB repair (HR), non-homologous end joining (NHEJ), the Fanconi Anemia pathway (FANC), as well as the p53 signaling pathway. B. In response to intrastrand crosslinks (crosslink), ATR and its interacting partner ATRIP become activated and phosphorylated leading to the induction of several downstream pathways. The activated ATR/ATRIP complex induces the Fanconi Anemia repair and Nucleotide Excision Repair (NER) pathways, as well as the p53 signaling pathway. C. Finally, a single strand DNA break (SSB) causes the activation of both PARP1 and the MRN (MRE11, RAD50, NBS1) complex and ultimately together with XRCC1, DNA Ligase III as well as multiple other repair proteins fixes the lesion.
Paper: Manipulation of Cellular DNA Damage Repair Machinery Facilitates Propagation of Human Papillomaviruses. Nicholas A. Wallace, et al. Semin Cancer Biol. ;0:30-42. PMC4050178, F1
Pathway figure: Brief Overview of DNA Damage Repair: Three common types of DNA damage are depicted in this image as well as an summary of the pathways/proteins that are activated in response to each type of damage
